Vmn2r81 (MGI:MGI:2684056)
Organism: Mus musculus
Type: Gene Ontology causal activity model

Annotated activities:
- Vmn2r81 has G protein-coupled olfactory receptor activity; occurs in vomeronasal sensory neuron [genetic interaction: PMID 29465786]
- Vmn2r81 acts causally upstream of or within phospholipase C-activating G protein-coupled receptor signaling pathway [direct assay: PMID 24719092]
- Vmn2r81 acts causally upstream of or within neuron differentiation (occurs in vomeronasal sensory neuron) [genetic interaction: PMID 29465786]